Pathway figure: In the biosynthesis of thiamin and molybdopterin, a small sulfide carrier protein (ThiS 1 and MoaD 4) is converted to a carboxy terminal thiocarboxylate (3, 6) which then functions as the sulfide donor for cofactor biosynthesis
Paper: Reconstitution of a new Cysteine biosynthetic pathway in Mycobacterium tuberculosis. Kristin E. Burns, et al. J Am Chem Soc. ;127(33):11602-11603. PMC2536522, F1

Caption: In the biosynthesis of thiamin and molybdopterin, a small sulfide carrier protein (ThiS 1 and MoaD 4) is converted to a carboxy terminal thiocarboxylate (3, 6) which then functions as the sulfide donor for cofactor biosynthesis. Analogous chemistry, involving formation of thioester 9, occurs in the ubiquitin targeting of doomed proteins to the proteasome ().
